Reaction catalysed:
- Selective cleavage of Arg-|-Ile bonds in factor VII to form factor VIIa and factor XI to form factor XIa

Swiss-Prot proteins (6 in 6 organisms):
- Bos taurus (Bovine): F12 (P98140)
- Cavia porcellus (Guinea pig): F12 (Q04962)
- Homo sapiens (Human): F12 (P00748)
- Mus musculus (Mouse): F12 (Q80YC5)
- Rattus norvegicus (Rat): F12 (D3ZTE0)
- Sus scrofa (Pig): F12 (O97507)

This is EC 3.4.21.38, coagulation factor XIIa.
Other names: Hageman factor
Class: Hydrolases (EC 3.-.-.-) > Acting on peptide bonds (peptidases) (EC 3.4.-.-) > Serine endopeptidases (EC 3.4.21.-)
Comments:
- Also activates plasma prekallikrein and plasminogen.
- Formed from the proenzyme, factor XII, by plasma kallikrein or factor XIIa.
- Belongs to peptidase family S1.
